# smooth.muscle
Organism: Homo sapiens
Source: TFcensus, tissue

Members (30):
1. ARID5B, ATF5, BCLAF1, CREB3, CREB3L2, DRAP1, GATA6, HIF1A, ID3, IFI16, MAFF, MEIS1, MXD4, NFIB, NFKB1, NPAS2, NR3C1, PRRX1, SMAD3, SNAI2, SOX4, STAT1, TGIF1, TP53, ZBTB38, ZFHX4, ZFPM2, ZMAT3, ZNF148, ZNF532